Dimethylallyl diphosphate biosynthesis in Mycobacterium tuberculosis (strain ATCC 25177 / H37Ra)

Class: Isoprenoid biosynthesis

Sub-pathway: dimethylallyl diphosphate from isopentenyl diphosphate
Step 1 of 1: Isopentenyl-diphosphate Delta-isomerase, gene idi (MRA_1756), UniProt A5U3A5, EC 5.3.3.2
  isopentenyl diphosphate = dimethylallyl diphosphate [RHEA:23284]
  Cofactors: Mg(2+), Mn(2+)
  Location: Cytoplasm
  Function: Catalyzes the 1,3-allylic rearrangement of the homoallylic substrate isopentenyl (IPP) to its highly electrophilic allylic isomer, dimethylallyl diphosphate (DMAPP).
  Evidence for the pathway: by sequence model
